MOCO_RNA_motif regulon
Shewanella pealeana ATCC 700345, RegPrecise 3

Biological process: Molybdopterin biosynthesis; Molybdenum homeostasis
Effector: Molybdenum
Regulator family: RF01055
Regulog: MOCO_RNA_motif - Shewanellaceae
Regulator type: RNA regulatory element
Size: 8 genes in 1 operons
Method: comparative genomics reconstruction; positions are relative to the first gene's start codon

Regulated operons:
- moaA-moaB-moaC-moaD-moaE-modA-modB-modC. Element: AAGGTTGACGGTTCT... at -125 (score 97.4). Genes: moaA (Spea_4120): Molybdenum cofactor biosynthesis protein MoaA; moaB (Spea_4119): Molybdenum cofactor biosynthesis protein MoaB; moaC (Spea_4118): Molybdenum cofactor biosynthesis protein MoaC; moaD (Spea_4117): Molybdenum cofactor biosynthesis protein MoaD; moaE (Spea_4116): Molybdenum cofactor biosynthesis protein MoaE; modA (Spea_4115): Molybdenum ABC transporter, periplasmic molybdenum-binding protein ModA (TC 3.A.1.8.1); modB (Spea_4114): Molybdenum ABC transporter, permease protein (TC 3.A.1.8.1); modC (Spea_4113): Molybdenum ABC transporter, ATP-binding protein (TC 3.A.1.8.1).
